VASCULAR_LEAF_PRIMORDIUM
Arabidopsis thaliana, PlantGSEA

PO:0000017 vascular leaf primordium

Authors: TAIR workers
Collection: PO

Genes (103):
- MGT9 (magnesium transporter 9)
- WIH2 (proline-rich family protein)
- P5CS2 (delta 1-pyrroline-5-carboxylate synthase 2)
- EMF2 (VEFS-Box of polycomb protein)
- HB6 (homeobox protein 6)
- MGT4 (magnesium transporter 4)
- ETT (Transcriptional factor B3 family protein / auxin-responsive factor AUX/IAA-like protein)
- AS2 (Lateral organ boundaries (LOB) domain family protein)
- ER (enhancer of rudimentary protein)
- UGT85A1 (UDP-Glycosyltransferase superfamily protein)
- KRP2 (KIP-related protein 2)
- WAG2 (Protein kinase superfamily protein)
- LEP (Integrase-type DNA-binding superfamily protein)
- HAM2 (histone acetyltransferase of the MYST family 2)
- MIR164c (ncRNA)
- UGT85A5 (UDP-glucosyl transferase 85A5)
- AT2G32710 (Cyclin-dependent kinase inhibitor family protein)
- AN3 (SSXT family protein)
- MGT1 (magnesium transporter 1)
- KRP6 (KIP-related protein 6)
- PHB3 (prohibitin 3)
- CLE26 (CLAVATA3/ESR-RELATED 26)
- ROT4 (DVL family protein)
- ICK3 (Cyclin-dependent kinase inhibitor family protein)
- DRNL (DORNROSCHEN-like protein)
- HDG12 (homeodomain GLABROUS 12)
- MYC2 (Basic helix-loop-helix (bHLH) DNA-binding family protein)
- ATH1 (homeobox protein ATH1)
- ENP (Phototropic-responsive NPH3 family protein)
- ICK6 (inhibitor/interactor with cyclin-dependent kinase)
- PHB1 (prohibitin 1)
- ATTPS6 (UDP-Glycosyltransferase / trehalose-phosphatase family protein)
- TPS11 (trehalose phosphatase/synthase 11)
- CDKB2;1 (cyclin-dependent kinase B2;1)
- CYTC-1 (CYTOCHROME C-1)
- E2F1 (E2F transcription factor 1)
- NUC-L1 (nucleolin like 1)
- ARP6 (actin-related protein 6)
- TPS10 (trehalose phosphate synthase)
- MGT3 (magnesium transporter 3)
- PPD1
- PHB4 (prohibitin 4)
- SPCH (basic helix-loop-helix (bHLH) DNA-binding superfamily protein)
- CYP78A7 (cytochrome P450, family 78, subfamily A, polypeptide 7)
- CDC48 (cell division cycle 48)
- TPS8 (trehalose-6-phosphatase synthase S8)
- HB20 (homeobox protein 20)
- KNAT3 (homeobox protein knotted-1-like 3)
- STY2 (Lateral root primordium (LRP) protein-like protein)
- HB-12 (homeobox 12)
- ULT1 (Developmental regulator, ULTRAPETALA)
- GRP2 (glycine rich protein 2)
- MGT10 (magnesium (Mg) transporter 10)
- UGT85A4 (UDP-glucosyl transferase 85A4)
- MGT2 (magnesium transporter 2)
- CYP78A5 (cytochrome P450, family 78, subfamily A, polypeptide 5)
- PHB6 (prohibitin 6)
- STOMAGEN (stomagen)
- CYCD3;3 (CYCLIN D3;3)
- HDG11 (homeodomain GLABROUS 11)
- UGT85A3 (UDP-glucosyl transferase 85A3)
- SIM (cyclin-dependent protein kinase inhibitor)
- MGT6 (magnesium transporter 6)
- CLE25 (CLAVATA3/ESR-RELATED 25)
- SCAR2 (SCAR homolog 2)
- ARI10 (RING/U-box superfamily protein)
- XTH24 (xyloglucan endotransglucosylase/hydrolase 24)
- GA2OX2 (gibberellin 2-oxidase)
- PRS (Homeodomain-like superfamily protein)
- JAG (C2H2 and C2HC zinc fingers superfamily protein)
- SKB1 (SHK1 binding protein 1)
- AT1G22270 (Trm112p-like protein)
- TPS5 (trehalose phosphatase/synthase 5)
- ICK5 (Cyclin-dependent kinase inhibitor family protein)
- PHB2 (prohibitin 2)
- CKS1 (cyclin-dependent kinase-subunit 1)
- TRN1 (tornado 1)
- DOT3 (Phototropic-responsive NPH3 family protein)
- PDF2 (protodermal factor 2)
- HAM1
- ICK1 (Cyclin-dependent kinase inhibitor family protein)
- SPL9 (squamosa promoter binding protein-like 9)
- CYCD3;2 (CYCLIN D3;2)
- UGT85A7 (UDP-glucosyl transferase 85A7)
- TPS9 (trehalose-phosphatase/synthase 9)
- STY1 (Lateral root primordium (LRP) protein-like protein)
- ARF4 (auxin response factor 4)
- HIRA (histone chaperone HIRA-like protein)
- TRN2 (Tetraspanin family protein)
- VAM3 (Syntaxin/t-SNARE family protein)
- UGT85A2 (UDP-glucosyl transferase 85A2)
- BARD1 (breast cancer associated RING 1)
- NUB (C2H2 and C2HC zinc fingers superfamily protein)
- HDG7 (homeodomain GLABROUS 7)
- PLP3a (thioredoxin domain PLP3A-like protein)
- TPS7 (trehalose-phosphatase/synthase 7)
- NOV (Histidine kinase-, DNA gyrase B-, and HSP90-like ATPase family protein)
- RPS5A (ribosomal protein 5A)
- MGT7 (magnesium transporter 7)
- GA2OX4 (gibberellin 2-oxidase 4)
- CYP71 (cyclophilin71)
- TAA1 (uncharacterized protein)
- DOT1 (Glycine-rich protein family)
